MNXR168063: reaction in the MetaNetX namespace

Reaction: 3-oxohexanoyl-[ACP] (MNXM1091240) + NADPH (MNXM738702) = (3R)-hydroxyhexanoyl-[ACP] (MNXM1091241) + NADP(+) (MNXM5)
Not balanced or not checked.

The same reaction in each source database:
- Rhea 41824: 3-oxohexanoyl-[ACP] + NADPH + H(+) = (3R)-hydroxyhexanoyl-[ACP] + NADP(+)
